er associated degradation (erad) pathway

Organism: Homo sapiens
Source: BioCarta (as imported by the Pathway Interaction Database) eradpathway

Outcomes:
- protein ubiquitination: positive regulators: FBX2/SKP1/Roc1/CUL1/SAE1/Ubc9
- protein folding: positive regulators: CNX (CANX)

Steps (the source gives no order; links and order are inferred where one step's product is used by another):

Step 1: Transport
Inputs: Glc3Man9 [cytoplasm]
Outputs: Glc3Man9 [endoplasmic reticulum]
Followed by: step 2

Step 2
Inputs: Glc3Man9
Outputs: Glc1Man9
Location: endoplasmic reticulum
Catalysed by: mannosyl-oligosaccharide glucosidase (MOGS) | exo-1,3-alpha-glucanase (GANAB)
Followed by: step 3, step 9

Step 3
Inputs: Glc1Man9
Outputs: Man9
Location: endoplasmic reticulum
Catalysed by: exo-1,3-alpha-glucanase (GANAB)
Positive regulators: the process protein folding
Followed by: step 5, step 4, step 7

Step 4
Inputs: Man9
Outputs: Glc1Man9
Location: endoplasmic reticulum
Catalysed by: UGCGL1 (UGGT1)
Followed by: step 3, step 9

Step 5
Inputs: Man9
Outputs: Man8
Location: endoplasmic reticulum
Catalysed by: alpha-MAN1
Positive regulators: the process misfolded or incompletely synthesized protein catabolic process
Where:
  alpha-MAN1 = any of MAN1A1, MAN1B1, mannosidase 1a (MAN1A2), MAN1C1
Followed by: step 6

Step 6: Transport
Inputs: Man8 [endoplasmic reticulum]
Outputs: Man8 [cytoplasm]
Catalysed by: EDEM (EDEM1) [endoplasmic reticulum]

Step 7
Inputs: Man9
Outputs: Man8-7
Location: endoplasmic reticulum
Catalysed by: alpha-MANII | alpha-MAN1
Where:
  alpha-MANII = any of MAN2C1, alpha-mannosidase ii (MAN2A2), MAN2B1
Followed by: step 8

Step 8: Transport
Inputs: Man8-7 [endoplasmic reticulum]
Outputs: Man8-7

Step 9
Inputs: Glc1Man9
Outputs: Glc1Man8
Location: endoplasmic reticulum
Catalysed by: alpha-MAN1
Positive regulators: the process misfolded or incompletely synthesized protein catabolic process
Followed by: step 10

Step 10: Transport
Inputs: Glc1Man8 [endoplasmic reticulum]
Outputs: Glc1Man8 [cytoplasm]
Catalysed by: Sec61A1 [endoplasmic reticulum] | EDEM (EDEM1) [endoplasmic reticulum]

Members (19): CANX, CUL1, EDEM1, FBXO2, GANAB, MAN1A1, MAN1A2, MAN1B1, MAN1C1, MAN2A2, MAN2B1, MAN2C1, MOGS, RBX1, SAE1, SEC61A1, SKP1, UBE2I, UGGT1